The Low Affinity Cation Transporter (LACatT) Family (TC 9.A.20)
============================================================

Transporter Classification Database family. Class 9: Incompletely Characterized Transport Systems; subclass 9.A: Recognized transporters of unknown biochemical mechanism.

A single member of the LACatT family has been sequenced and functionally characterized. This protein, LCT1 of Triticum aestivum (wheat), possesses about 570 amino acyl residues, 10 or 11 putative transmembrane α-helical spanners (TMSs) and a 200 residue hydrophilic amino terminus containing sequences enriched in proline, glutamate, serine and threonine (PEST). The transporter was shown to mediate low affinity (~10 mM) uptake of K , Rb , Na , Ca2 and Cd2 , but not Zn2 , in a yeast mutant strain deficient in K uptake. Several divalent metal ions (Mn2 , Zn2 , Pb2 , Cu2 ) inhibit transport. LCT1 is expressed in low abundance in wheat roots and leaves. The mode of transport and energy coupling mechanism (if any) are not known. A homologue is present in rice.

The generalized transport reaction believed to be catalyzed by LCT1 is: cation (out) cation (in)